A compound

Properties:
- Formula: C21H24N2O3
- Exact mass: 352.1787
- Mol weight: 352.43

Reactions:
- Cathenamine + NADPH + H+ <=> this compound + NADP+ (R05847)
- this compound + [Reduced NADPH---hemoprotein reductase] + Oxygen <=> Serpentine + [Oxidized NADPH---hemoprotein reductase] + 2 H2O + 2 H+ (R05849, EC 1.14.14.-)

Pathways:
- Indole alkaloid biosynthesis (map00901)
- Biosynthesis of alkaloids derived from shikimate pathway (map01063)
- Metabolic pathways (map01100)
- Biosynthesis of secondary metabolites (map01110)

Classification:
- Phytochemical compounds > Alkaloids > Alkaloids derived from tryptophan and anthranilic acid > Indole alkaloids

The compound described above: Ajmalicine
KEGG compound C09024
Also called: Raubasine

Comment:
- Same as: D08470

Cross-references:
- CAS: 483-04-5
- PubChem: 11216
- KNApSAcK: C00001678
- PDB-CCD: AJN[PDBj]
- NIKKAJI: J13.108C
